L-isoleucine degradation II

Organisms with evidence: Saccharomyces cerevisiae, Methanothermobacter thermautotrophicus, Escherichia coli str. K-12 substr. MG1655, Pseudomonas aeruginosa, Methanococcus aeolicus, Lactococcus lactis
Source: MetaCyc

Reaction steps:
1. L-isoleucine + 2-oxoglutarate <=> L-glutamate + (S)-3-methyl-2-oxopentanoate (EC 2.6.1.42; BRANCHED-CHAINAMINOTRANSFERILEU-RXN)
   enzyme: L-isoleucine:2-oxoglutarate aminotransferase [Saccharomyces cerevisiae], encoded by BAT1 (YHR208W)
   enzyme: branched-chain-amino-acid aminotransferase [Methanothermobacter thermautotrophicus], encoded by ilvE (MTH_1430); cofactors: pyridoxal 5'-phosphate
   enzyme: isoleucine transaminase [Escherichia coli], encoded by ilvE (b3770); cofactors: pyridoxal 5'-phosphate; located in cytosol
   enzyme: L-isoleucine:2-oxoglutarate aminotransferase [Pseudomonas aeruginosa], encoded by ilvE (PA5013); cofactors: pyridoxal 5'-phosphate
   enzyme: L-isoleucine:2-oxoglutarate aminotransferase [Methanococcus aeolicus], encoded by ilvE (A6UWA0)
2. H+ + (S)-3-methyl-2-oxopentanoate => 2-methylbutanal + CO2 (EC 4.1.1.72; 4.1.1.72-RXN)
   enzyme: (3S)-3-methyl-2-oxopentanoate carboxy-lyase [Saccharomyces cerevisiae], encoded by ARO10 (YDR380W); cofactors: Mg2+, thiamine diphosphate
   enzyme: 2-keto-3-methylvalerate carboxy-lyase [Saccharomyces cerevisiae], encoded by PDC6 (YGR087C), PDC5 (YLR134W)
   enzyme: (S)-3-methyl-2-oxopentanoate decarboxylase [Saccharomyces cerevisiae], encoded by PDC1 (YLR044C)
   enzyme: (S)-3-methyl-2-oxopentanoate decarboxylase [Lactococcus lactis], encoded by kivD (Q684J7)
   enzyme: 2-keto-methylvalerate decarboxylase [Saccharomyces cerevisiae], encoded by THI3 (YDL080C)
3. H+ + 2-methylbutanal + NADH => 2-methylbutanol + NAD+ (EC 1.1.1.1; RXN-7694)
   enzyme: 2-methylbutanol dehydrogenase [Saccharomyces cerevisiae], encoded by ADH2 (YMR303C), ADH3 (YMR083W), ADH5 (YBR145W), ADH4 (YGL256W), ADH1 (YOL086C)
   enzyme: 2-methylbutanol:NAD+ oxidoreductase [Saccharomyces cerevisiae], encoded by SFA1 (YDL168W)

Genes (14): BAT1, ilvE, ARO10, PDC6, PDC1, kivD, PDC5, THI3, ADH2, ADH3, ADH5, SFA1, ADH4, ADH1

Identifier: PWY-5078
Synonyms: Ehrlich pathway
Pathway class: L-isoleucine Degradation
Expected taxonomic range: Fungi
